A scheme of the mutant p53–Nrf2–proteasome pathway with chemotherapeutic intervention targeted at mutant p53 and the proteasome
Mutant p53–Nrf2 axis regulates the proteasome machinery in cancer. Kamil Lisek, et al. Mol Cell Oncol. 2017;4(1):e1217967. PMC5286961, F1

Automatic matches of the figure's words to Homo sapiens gene names (unchecked): KEAP1, KRAS, BRAF
